Type: synthetic organic

Targets:
1. Protein kinase G (PKG) 2 [PRKG2] (inhibitor, inhibition; pIC50 7.6; human; PMID 20471253)
2. protein kinase N2 [PKN2] (inhibitor, inhibition; pIC50 7.8; human; PMID 20471253)
3. Rho associated coiled-coil containing protein kinase 2 [ROCK2] (inhibitor, inhibition; pIC50 8.4; human; PMID 20471253)

Ligand: compound 32 [PMID: 20471253]